Disease: Bamforth-Lazarus syndrome
KEGG disease H01040
Category: Endocrine and metabolic disease

Bamforth-Lazarus syndrome is congenital hypothyroidism associated with choanal atresia, bifid epiglottis, and abnormal hair. It has been suggested that mutations in FOXE1 are associated with Bamforth-Lazarus syndrome. FOXE1 is a member of the forkhead/winged-helix family and functions as a thyroid transcription factor which likely plays a crucial role in thyroid morphogenesis.

[Genes]
FOXE1 (forkhead box E1)

[Classification]
Human diseases in ICD-11 classification > 05 Endocrine, nutritional or metabolic diseases > Endocrine diseases > Disorders of the thyroid gland or thyroid hormones system > 5A00  Hypothyroidism

[Cross-references]
ICD-11: 5A00.0Y
MeSH: C537901
OMIM: 241850

[References]
Castanet M and Polak M. Spectrum of Human Foxe1/TTF2 Mutations. Horm Res Paediatr 73:423-9 (2010) doi:10.1159/000281438
Bamforth JS et al. Congenital hypothyroidism, spiky hair, and cleft palate. J Med Genet 26:49-51 (1989) PMID:2918525
